Reaction: H2O2 + Sinapate <-> 2 H2O + Oxidized donor (SABIO-RK)

Bacillus altitudinis: peroxidase (EC 1.11.1.7), W6AYH3. Source: Hydrogen Peroxide-Resistant CotA and YjqC of Bacillus altitudinis Spores Are a Promising Biocatalyst for Catalyzing Reduction of Sinapic Acid and Sinapine in Rapeseed Meal (PMID 27362423).
  Sinapate + H2O2 => H2O + Oxidized donor; tissue spore; cofactor Mn2+; rate law Michaelis-Menten; pH 8, 60 °C; kcat/Km(Sinapate) 6000 M^-1 s^-1, Km(Sinapate) 0.001297 M, Vmax 0.0002603 mol s^-1 g^-1, concentration(Sinapate) 0.000135 to 0.00081 M, concentration(H2O2) 0.02 M, kcat 8.1 s^-1
  H2O2 + Sinapate => Oxidized donor + H2O; tissue spore; cofactor Mn2+; rate law Michaelis-Menten; pH 8, 65 °C; concentration(Sinapate) 0.000135 to 0.00081 M, Km(Sinapate) 0.002295 M, Vmax/Km(Sinapate) 6.667e-05 l s^-1, concentration(H2O2) 0.02 M, Vmax 1.695e-07 mol/s